sulfofructosephosphate aldolase
EC 4.1.2.57
Class: Lyases > Carbon-carbon lyases > Aldehyde-lyases
Systematic name: 6-deoxy-6-sulfofructose-1-phosphate (2S)-3-sulfolactaldehyde-lyase (glycerone-phosphate-forming)
Also called: yihT (gene name)

Reaction:
6-deoxy-6-sulfo-D-fructose 1-phosphate = glycerone phosphate + (2S)-3-sulfolactaldehyde

Reactions in KEGG:
6-Deoxy-6-sulfo-D-fructose 1-phosphate <=> Glycerone phosphate + (2S)-3-Sulfolactaldehyde (R10760)

Substrates:
6-deoxy-6-sulfo-D-fructose 1-phosphate

Products:
glycerone phosphate; (2S)-3-sulfolactaldehyde

Comment:
The enzyme, characterized from the bacterium Escherichia coli, is involved in the degradation pathway of sulfoquinovose, the polar headgroup of sulfolipids found in the photosynthetic membranes of all higher plants, mosses, ferns, algae, and most photosynthetic bacteria, as well as the surface layer of some archaea.

Orthologs:
sulfofructosephosphate aldolase (yihT, K01671): E. coli yihT

History:
EC 4.1.2.57 created 2014

References:
Denger K et al. Sulphoglycolysis in Escherichia coli K-12 closes a gap in the biogeochemical sulphur cycle. Nature 507:114-7 (2014) PMID:24463506
